The Calcium Homeostasis Modulator Ca2+ Channel (CALHM-C) Family (TC 1.A.84)
============================================================

Transporter Classification Database family. Class 1: Channels/Pores; subclass 1.A: α-Type Channels. Superfamily: Tetraspan Junctional Complex Protein or MARVEL (4JC) Superfamily.

CALHM1 (calcium homeostasis modulator 1) forms a plasma membrane ion channel that mediates neuronal excitability in response to changes in extracellular Ca2 concentrations (Ma et al. 2012). Six human CALHM homologs exist with no homology to other proteins in humans, although CALHM1 is conserved across numerous species. Siebert et al. (2013) demonstrated that CALHM1 shares functional, quaternary and secondary structural similarities with connexins and evolutionarily distinct innexins and their vertebrate pannexin homologs. A CALHM1 channel is a hexamer, comprised of six monomers, each of which possesses four transmembrane domains, cytoplasmic amino and carboxyl termini, an amino-terminal helix, and conserved extracellular cysteines. The estimated pore diameter of the CALHM1 channel is 14 Å, enabling permeation of large charged molecules. Thus, CALHMs, connexins, pannexins and innexins are structurally related protein families with shared and distinct functional properties. CALHM1 reduces the calcium content of the endoplasmic reticulum (ER) and triggers ER stress (Gallego-Sandín et al. 2011).

CALHM1 P86L polymorphism has been shown to be a risk factor for Alzheimer''s disease in the Chinese population (Cui et al. 2010), Japanese population (Shibata et al. 2010), and Iranian population (Aqdam et al. 2010). The CALHM1 P86L polymorphism is associated with late-onset Alzheimer''s disease in a recessive model (Boada et al., 2010). Genetic variability of the gene cluster CALHM 1-3 also manifests itself in sporadic Creutzfeldt-Jakob disease (Calero et al., 2012). Moreover, a polymorphism in CALHM1 is associated with temporal lobe epilepsy (Lv et al. 2011). The CALHM1 P86L polymorphism modulates CSF Aβ levels in cognitively healthy individuals at risk for Alzheimer''''s disease (Koppel et al. 2011). A Calhm1 knockout mouse has been generated and described (Wu et al. 2012). CALHM1 controls Ca2 -dependent MEK/ERK/RSK/MSK signaling in neurons (Dreses-Werringloer et al. 2013) and mediates purinergic neurotransmission of sweet, bitter and umami tastes (Taruno et al. 2013).

CALHM1, formerly known as FAM26C, and its C. elegans homolog, CLHM-1, are regulated by membrane voltage and extracellular Ca2+ concentration ([Ca2+]o). In the presence of physiological [Ca2+]o ( approximately 1.5 mM), CALHM1 and CLHM-1 are closed at resting membrane potentials but can be opened by strong depolarizations (Ma et al. 2015). Reducing [Ca2+]o increases channel open probability, enabling channel activation at negative membrane potentials. Thus, together, voltage and [Ca2+]o allosterically regulate CALHM channel gating.

A CALHM1 channel is a hexamer of CALHM1 monomers with a functional pore diameter of approximately 14 Å. CALHM channels discriminate poorly among cations and anions, with signaling molecules including Ca2+ and ATP able to permeate through its pore. CALHM1 is expressed in the brain where it plays an important role in cortical neuron excitability induced by low [Ca2+]o and in type II taste bud cells in the tongue that sense sweet, bitter, and umami tastes where it functions as an essential ATP release channel to mediate nonsynaptic neurotransmitter release. CLHM-1 is expressed in C. elegans sensory neurons and body wall muscles, and its genetic deletion causes locomotion defects (Ma et al. 2015).

Ions and ATP permeate these CALHM channels in a voltage- dependent manner to control neuronal excitability, taste signaling and the pathologies of depression and Alzheimer's disease. (Syrjanen et al. 2020) revealed the structures of two CALHMs, chicken CALHM1 and human CALHM2, by single-particle cryo-electron microscopy (cryo-EM). These structures showed a novel assembly of four transmembrane helices into channels of octamers and undecamers, respectively. Molecular dynamics simulations suggest that lipids can favorably assemble into a bilayer within the larger CALHM2 pore, but not within CALHM1, demonstrating the potential correlation between pore size, lipid accommodation and channel activity (Syrjanen et al. 2020).

The reactions catalyezd by CALHM1 is:

Ca2+ (in) ⇌ Ca2+ (out)

ions (in) ⇌ ions (out)

ATP (in) ⇌ ATP (out)